MNXR184235: reaction in the MetaNetX namespace

Reaction: gibberellin A14 + Flavin + H2O = gibberellin A14 aldehyde + Reduced flavin + O2
Not balanced or not checked.
Compounds:
- gibberellin A14 (MNXM3604; chebi:143961), C20H26O5, charge -2, SMILES C=C1C[C@]23C[C@H]1CC[C@H]2[C@]1(C)CC[C@H](O)[C@@](C)(C(=O)[O-])[C@H]1[C@@H]3C(=O)[O-]
- Flavin (MNXM729101; seedM:cpd11630), C12H9N4O2*, charge 0, SMILES [*]N1C2=CC(C)=C(C)C=C2N=C2C(=O)NC(=O)N=C21
- H2O (WATER; mnx:WATER), H2O, charge 0, SMILES [H]O[H]
- gibberellin A14 aldehyde (MNXM5767; chebi:143960), C20H27O4, charge -1, SMILES C=C1C[C@]23C[C@H]1CC[C@H]2[C@]1(C)CC[C@H](O)[C@@](C)(C(=O)[O-])[C@H]1[C@@H]3C=O
- Reduced flavin (MNXM728242; seedM:cpd21035), C12H11N4O2*, charge 0, SMILES [*]N1C2=CC(C)=C(C)C=C2NC2C(=O)NC(=O)N=C21
- O2 (MNXM735438; chebi:15379), O2, charge 0, SMILES O=O

The same reaction in each source database:
- ModelSEED rxn41755: O2 + Gibberellin A14 aldehyde + Reduced flavin = H2O + 2 H+ + Gibberellin A14 + Flavin
